Type: synthetic organic

Targets:
1. bromodomain containing 4 [BRD4] (inhibitor, inhibition; pIC50 7.6; human; PMID 30125504)
2. polo like kinase 1 [PLK1] (inhibitor, inhibition; pIC50 7.4; human; PMID 30125504)

Ligand: dual BRD4/PLK1 inhibitor 23